Lipid A and its biosynthetic enzymes
Discovery of the Elusive UDP-Diacylglucosamine Hydrolase in the Lipid A Biosynthetic Pathway in Chlamydia trachomatis. Hayley E. Young, et al. mBio. 2016 Mar-Apr;7(2):e00090-16. PMC4807358, F1

Lipid A and its biosynthetic enzymes. (A) Predicted lipid A biosynthetic pathway (Raetz pathway) in C. trachomatis. (B) Structure of E. coli Kdo2-lipid A. (C) Conservation of lipid A biosynthetic enzymes in E. coli and C. trachomatis. Essential enzymes are marked by red blocks, nonessential enzymes by blue blocks, and the absence of an enzyme in the genome of C. trachomatis is shown by a white block. The existence of an LpxH functional ortholog, LpxI, in alphaproteobacteria is denoted by the orange block next to LpxH.
